Miscellaneous: reactions of human microbiome metabolites

Source: MiMeDB, the Microbial Metabolites Database

Reactions (main precursor => main product)
Phosphoadenosine phosphosulfate => Adenosine 3',5'-diphosphate; enzyme: sulfotransferase family, cytosolic, 1A, phenol-preferring, member 1; type: p-cresol sulfate formation from p-cresol; found in 1 microbe; source VMH
Indole => Indoxyl; enzyme: cytochrome P450, family 2, subfamily E, polypeptide 1; source VMH
Indoxyl => Indoxyl sulfate; enzyme: sulfotransferase family, cytosolic, 1A, phenol-preferring, member 1; type: indoxyl sulfate formation from indoxyl; source KEGG; VMH; RHEA